TRNA-queuosine biosynthesis in Rickettsia felis (strain ATCC VR-1525 / URRWXCal2) (Rickettsia azadi)

Class: tRNA modification

Member: S-adenosylmethionine:tRNA ribosyltransferase-isomerase, gene queA (RF_0330), UniProt Q4UMM7, EC 2.4.99.17
  7-aminomethyl-7-carbaguanosine(34) in tRNA + S-adenosyl-L-methionine = epoxyqueuosine(34) in tRNA + adenine + L-methionine + 2 H(+) [RHEA:32155]
  Location: Cytoplasm
  Evidence for the pathway: by sequence model
Member: NADPH-dependent 7-cyano-7-deazaguanine reductase, gene queF (RF_0057), UniProt Q4UNF0, EC 1.7.1.13
  7-aminomethyl-7-carbaguanine + 2 NADP(+) = 7-cyano-7-carbaguanine + 2 NADPH + 3 H(+) [RHEA:13409]
  Location: Cytoplasm
  Function: Catalyzes the NADPH-dependent reduction of 7-cyano-7-deazaguanine (preQ0) to 7-aminomethyl-7-deazaguanine (preQ1).
  Evidence for the pathway: by sequence model
Member: Queuine tRNA-ribosyltransferase, gene tgt (RF_0191), UniProt Q4UN16, EC 2.4.2.29
  7-aminomethyl-7-carbaguanine + guanosine(34) in tRNA = 7-aminomethyl-7-carbaguanosine(34) in tRNA + guanine [RHEA:24104]
  Cofactors: Zn(2+)
  Evidence for the pathway: by sequence model
